MNXR148561: peptide-L-methionine:thioredoxin-disulfide S-oxidoreductase [L-methionine (S)-S-oxide-forming]

Reaction: Peptide-L-methionine + Thioredoxin disulfide + H2O = Peptide-L-methionine (S)-S-oxide + Thioredoxin
Mass and charge balanced.
Compounds:
- Peptide-L-methionine (MNXM163551; keggC:C03023), C6H10N2O2S*2, charge 0, SMILES [*]NC(=O)[C@H](CCSC)NC([*])=O
- Thioredoxin disulfide (MNXM729077; keggC:C00343), C10H12N4O4S2*4, charge 0, SMILES [*]N[C@H]1CSSC[C@@H](C([*])=O)NC(=O)[C@H]([*])NC(=O)[C@H]([*])NC1=O
- H2O (WATER; mnx:WATER), H2O, charge 0, SMILES [H]O[H]
- Peptide-L-methionine (S)-S-oxide (MNXM730585; keggC:C03895), C6H10N2O3S*2, charge 0, SMILES [*]NC(=O)[C@H](CC[S@](C)=O)NC([*])=O
- Thioredoxin (MNXM741334; keggC:C00342), C10H14N4O4S2*4, charge 0, SMILES [*]N[C@@H](CS)C(=O)N[C@@H]([*])C(=O)N[C@@H]([*])C(=O)N[C@@H](CS)C([*])=O
EC numbers: 1.8.4.11 (peptide-methionine (S)-S-oxide reductase)

The same reaction in each source database:
- KEGG R04120 (peptide-L-methionine:thioredoxin-disulfide S-oxidoreductase [L-methionine (S)-S-oxide-forming]): Peptide-L-methionine + Thioredoxin disulfide + H2O <=> Peptide-L-methionine (S)-S-oxide + Thioredoxin
